Relations of Homo sapiens IPPK in Comparative Toxicogenomics Database, through Pathway Commons

IPPK is affected by 17beta-estradiol [PMID 31614463]; 2-palmitoylglycerol [PMID 37199045]; Aflatoxin B2 alpha [PMID 30157460]; Delta(9)-tetrahydrocannabinol [PMID 29691375]; N(alpha)-methyl-L-tryptophan [PMID 31054353]; aflatoxin B1 [PMID 30157460]; amiodarone [PMID 19774075]; atrazine [PMID 22378314]; benzo[a]pyrene [PMID 27901495, 30157460]; benzo[e]pyrene [PMID 30157460]; bisphenol A [PMID 31601247]; cadmium dichloride [PMID 26472689]; copper(II) sulfate [PMID 19549813]; cyclosporin A [PMID 25562108]; formaldehyde [PMID 20655997]; methapyrilene [PMID 30157460]; sodium arsenite [PMID 29319823].